Organism: Psychrobacter cryohalolentis (strain ATCC BAA-1226 / DSM 17306 / VKM B-2378 / K5)

Sub-pathway: phosphatidylethanolamine from CDP-diacylglycerol
Step 2 of 2: Phosphatidylserine decarboxylase proenzyme, gene psd (Pcryo_2218), UniProt Q1Q8K8, EC 4.1.1.65
  a 1,2-diacyl-sn-glycero-3-phospho-L-serine + H(+) = a 1,2-diacyl-sn-glycero-3-phosphoethanolamine + CO2 [RHEA:20828]
  Cofactors: pyruvate
  Location: Cell membrane; Peripheral membrane protein
  Function: Catalyzes the formation of phosphatidylethanolamine (PtdEtn) from phosphatidylserine (PtdSer).
  Evidence for the pathway: by sequence model

Pathway: phosphatidylethanolamine biosynthesis (phospholipid metabolism) in Psychrobacter cryohalolentis (strain ATCC BAA-1226 / DSM 17306 / VKM B-2378 / K5).
